Relations of Homo sapiens MAT2B in HumanCyc, through Pathway Commons
Pathway Commons derived these pairs by rule from the database's reactions. Any PMIDs belong to those reactions, and may not test the pair.

MAT2B catalyses a step that follows the step catalysed by METAP1 [PMID 7644482, 9175157, 10514445, 10644686, 12163696, 16274222 and 2 more]; METAP2 [PMID 7644482, 8858118, 9175157, 10514445, 10644686, 12163696 and 3 more]; MOCS1 [PMID 9175157, 10514445, 10644686, 11891227, 12163696, 15180982]; SLC6A18 [PMID 9175157, 19478081]; TYW1 [PMID 9175157].
MAT2B catalyses a step that precedes the step catalysed by ALKBH8 [PMID 9175157, 10514445, 10644686, 12163696, 20123966, 20308323]; ASMT [PMID 7989373, 8397829, 8574683, 9175157, 10514445, 10644686 and 2 more]; CARM1 [PMID 9175157, 17218272]; CMTR1 [PMID 9175157, 20713356]; CMTR2 [PMID 9175157, 21310715]; COMT [PMID 1847521, 6693904, 7057187, 7082642, 7703232, 8968737 and 10 more]; COQ3 [PMID 9175157, 10777520]; COQ5 [PMID 9175157]; DIMT1 [PMID 9175157]; DNMT1 [PMID 9175157]; DNMT3A [PMID 9175157]; DNMT3B [PMID 9175157]; EMG1 [PMID 9175157]; GAMT [PMID 2001229, 8651275, 9175157, 10514445, 10644686, 12163696]; GNMT [PMID 9175157, 10514445, 10644686, 10843803, 11810299, 12163696 and 1 more]; HNMT [PMID 7943261, 8145732, 9175157, 10514445, 10644686, 11566133 and 2 more]; ICMT [PMID 9175157, 10514445, 10644686, 12163696, 12750467, 14660603 and 13 more]; INMT [PMID 2897456, 3350800, 9175157, 10514445, 10552930, 10644686 and 1 more]; LCMT2 [PMID 9175157]; METTL1 [PMID 9175157]; METTL14 [PMID 9175157]; METTL3 [PMID 9175157]; MOCS1 [PMID 9175157, 10514445, 10644686, 11891227, 12163696, 15180982]; N6AMT1 [PMID 9175157, 10514445, 10644686, 12163696, 18539146, 21193388]; NNMT [PMID 8182091, 8575745, 9175157, 10514445, 10644686, 12163696 and 3 more].
MAT2B catalyses a step that precedes the step catalysed by NSUN2 [PMID 9175157, 17071714]; NTMT1 [PMID 9175157, 20481588]; PCMT1 [PMID 1556110, 3365422, 3571226, 3624258, 3941079, 7592526 and 5 more]; PEMT [PMID 3057511, 9175157, 10100195, 10514445, 10644686, 11420179 and 1 more]; PNMT [PMID 3372503, 9175157, 10514445, 10644686, 11900856, 12163696 and 1 more]; PRMT1 [PMID 9175157, 9545638]; PRMT2 [PMID 9175157, 19405910]; PRMT3 [PMID 9175157, 9642256, 10514445, 10644686, 10899106, 12163696 and 2 more]; PRMT5 [PMID 9175157, 9323129, 9323130, 10514445, 10601333, 10644686 and 10 more]; PRMT6 [PMID 9175157, 11724789]; PRMT7 [PMID 9175157, 15044439]; PRMT8 [PMID 9175157, 17925405]; PRMT9 [PMID 9175157, 25737013]; RNMT [PMID 9175157, 10347220]; TFB1M [PMID 9175157]; TFB2M [PMID 9175157]; TOMT [PMID 7057187, 9175157, 10514445, 10581325, 10644686, 12163696 and 3 more]; TPMT [PMID 657528, 2585022, 2758725, 4304985, 7682415, 8316220 and 18 more]; TRDMT1 [PMID 9175157, 16424344]; TRMT1 [PMID 9175157]; TRMT112 [PMID 9175157, 10514445, 10644686, 12163696, 18539146, 20123966 and 1 more]; TRMT2A [PMID 9175157]; TRMT2B [PMID 9175157]; TRMT44 [PMID 9175157, 10514445, 10644686, 12163696]; TRMT5 [PMID 9175157].
MAT2B catalyses a step that precedes the step catalysed by TRMT61A [PMID 9175157]; TRMT61B [PMID 9175157]; TSR3 [PMID 9175157, 10514445, 10644686, 12163696, 27084949]; TYW1 [PMID 9175157]; TYW3 [PMID 9175157]; WDR4 [PMID 9175157].